Curated chemical-gene interactions, Comparative Toxicogenomics Database
Organism: Rattus norvegicus

The compound results in decreased expression of mRNA:
- Bdnf, Bmp7, Camk4, Pax8, Tg, Thrb, Tshr (PMID 35385113)

The compound affects the expression of mRNA:
- Aqp1, Slc22a3, Slc5a5 (PMID 21623536)

The compound results in increased expression of mRNA:
- Slc26a4, Slc5a5, Tpo (PMID 35385113)

The compound results in increased activity of protein:
- Casp3 (PMID 11834455)

The compound results in decreased activity of protein:
- Slc5a5 (PMID 16987991)

Interactions in context:
- Sodium Iodide promotes the reaction [the compound results in increased activity of CASP3 protein] (PMID 11834455)
- [sodium the compound results in increased abundance of the compound] which results in increased expression of FOS protein (PMID 30991129)

Effects on cell and tissue processes:
- Methimazole inhibits the reaction [Sodium Iodide promotes the reaction [the compound results in increased apoptotic process]], in Thyroid Gland (PMID 11834455)
- the compound results in increased apoptotic process, in Thyroid Gland (PMID 11834455)
- Sodium Iodide promotes the reaction [the compound results in increased apoptotic process], in Thyroid Gland (PMID 11834455)
- Vitamin E affects the reaction [the compound results in increased apoptotic process], in Thyroid Gland (PMID 11834455)
- [sodium the compound results in increased abundance of the compound] which results in increased cellular response to DNA damage stimulus, in Testis (PMID 30991129)
- [sodium the compound results in increased abundance of the compound] which results in decreased glutathione biosynthetic process, in Testis (PMID 30991129)
- [sodium the compound results in increased abundance of the compound] which results in increased lipid catabolic process, in Testis (PMID 30991129)
- [[sodium the compound results in increased abundance of the compound] which results in increased lipid catabolic process] which results in increased abundance of Malondialdehyde, in Testis (PMID 30991129)
- [the compound results in increased negative regulation of thyroid hormone generation] which results in decreased abundance of Thyroxine, in Serum (PMID 35385113)
- [the compound results in increased negative regulation of thyroid hormone generation] which results in decreased abundance of Triiodothyronine, in Serum (PMID 35385113)
- [sodium the compound results in increased abundance of the compound] which results in decreased thyroid hormone generation, in Serum (PMID 30991129)
- [[sodium the compound results in increased abundance of the compound] which results in decreased thyroid hormone generation] which results in decreased abundance of Triiodothyronine, in Serum (PMID 30991129)

Compound: perchlorate (MeSH C494474)
